CADM3 (cell adhesion molecule 3)
Signalling relations curated in SPIKE. Organism: Homo sapiens.

- Member of: NECTINs (family)